sodium arsenate
Rattus norvegicus, Comparative Toxicogenomics Database, MeSH C009277

Sodium arsenate results in increased expression of mRNA:
- Ccnd1, Cdkn1b, Ilk (PMID 14713550)
- Ifng, Il1b, Tnf (PMID 29854611)
- Bax, Casp3 (PMID 29710533)
- Abcc2 (PMID 11408547)
- As3mt (PMID 35227329)
- Epo (PMID 36513130)
- Prdx1 (PMID 9506838)

Sodium arsenate results in increased expression of protein:
- Ccnd1, Cdkn1b, Ilk (PMID 14713550)
- Ifng, Tnf (PMID 29854611)
- Abcc2 (PMID 11408547)
- Bax (PMID 29710533)
- Hmox1 (PMID 2912370)

Sodium arsenate results in decreased expression of mRNA:
- Ctnnb1, Pten (PMID 14713550)
- Bcl2 (PMID 29710533)
- Mgp (PMID 23104429)
- Tnfrsf11b (PMID 17190191)

Sodium arsenate results in increased activity of protein:
- Casp3 (PMID 29854611)
- Glb1 (PMID 23104429)
- Gpt (PMID 30033815)
- MEN (PMID 24562057)

Sodium arsenate results in decreased expression of protein:
- Ctnnb1, Pten (PMID 14713550)
- Bcl2 (PMID 29710533)

Sodium arsenate affects the activity of protein:
- Cat (PMID 24562057)
- Hmgcr (PMID 26044777)

Sodium arsenate results in decreased activity of protein:
- Cat (PMID 24095718)
- Gsr (PMID 30033815)

Sodium arsenate results in increased cleavage of protein:
- Casp3 (PMID 29710533)

Sodium arsenate affects the expression of mRNA:
- Mt1a (PMID 18848598)

Interactions in context:
- [imidacloprid co-treated with sodium arsenate] results in decreased expression of ALB protein (PMID 30033815)
- Ellagic Acid inhibits the reaction [sodium arsenate results in increased expression of BAX mRNA] (PMID 29854611)
- thymoquinone inhibits the reaction [sodium arsenate results in increased expression of BAX mRNA] (PMID 29710533)
- thymoquinone inhibits the reaction [sodium arsenate results in increased expression of BAX protein] (PMID 29710533)
- Ellagic Acid inhibits the reaction [sodium arsenate results in decreased expression of BCL2 mRNA] (PMID 29854611)
- thymoquinone inhibits the reaction [sodium arsenate results in decreased expression of BCL2 mRNA] (PMID 29710533)
- Ellagic Acid inhibits the reaction [sodium arsenate results in increased activity of CASP3 protein] (PMID 29854611)
- [sodium arsenate results in increased abundance of Arsenic] which results in increased activity of CASP3 protein (PMID 36947368)
- [Sodium Fluoride co-treated with [sodium arsenate results in increased abundance of Arsenic]] results in increased activity of CASP3 protein (PMID 36947368)
- Sodium Fluoride inhibits the reaction [[sodium arsenate results in increased abundance of Arsenic] which results in increased activity of CASP3 protein] (PMID 36947368)
- thymoquinone inhibits the reaction [sodium arsenate results in increased cleavage of CASP3 protein] (PMID 29710533)
- thymoquinone inhibits the reaction [sodium arsenate results in increased expression of CASP3 mRNA] (PMID 29710533)
- imidacloprid promotes the reaction [sodium arsenate results in decreased activity of CAT protein] (PMID 30033815, 30456172)
- sodium arsenate promotes the reaction [imidacloprid results in decreased activity of CAT protein] (PMID 30033815, 30456172)
- sodium arsenate promotes the reaction [Streptozocin results in decreased activity of CAT protein] (PMID 30847815)
- [GAPDH protein co-treated with 3-phosphoglycerate co-treated with NAD] results in increased reduction of sodium arsenate analog (PMID 15788719)
- [GAPDH protein co-treated with fructose-1,6-diphosphate co-treated with NAD] results in increased reduction of sodium arsenate analog (PMID 15788719)
- heptelidic acid inhibits the reaction [[GAPDH protein co-treated with 3-phosphoglycerate co-treated with NAD] results in increased reduction of sodium arsenate analog] (PMID 15788719)
- heptelidic acid inhibits the reaction [[GAPDH protein co-treated with fructose-1,6-diphosphate co-treated with NAD] results in increased reduction of sodium arsenate analog] (PMID 15788719)
- [imidacloprid co-treated with sodium arsenate] results in increased activity of GPT protein (PMID 30033815)
- imidacloprid promotes the reaction [sodium arsenate results in decreased activity of GSR protein] (PMID 30033815, 30456172)
- sodium arsenate promotes the reaction [imidacloprid results in decreased activity of GSR protein] (PMID 30033815, 30456172)
- Ellagic Acid inhibits the reaction [sodium arsenate results in increased expression of IFNG mRNA] (PMID 29854611)
- Ellagic Acid inhibits the reaction [sodium arsenate results in increased expression of IFNG protein] (PMID 29854611)
- Ellagic Acid inhibits the reaction [sodium arsenate results in increased expression of IL1B mRNA] (PMID 29854611)
- sodium arsenate promotes the reaction [Benzo(a)pyrene results in decreased expression of PRPH mRNA] (PMID 16456883)
- sodium arsenate promotes the reaction [Benzo(a)pyrene results in decreased expression of PRPH protein] (PMID 16456883)
- Ellagic Acid inhibits the reaction [sodium arsenate results in increased expression of TNF mRNA] (PMID 29854611)
- Ellagic Acid inhibits the reaction [sodium arsenate results in increased expression of TNF protein] (PMID 29854611)
- sodium arsenate promotes the reaction [Streptozocin results in increased expression of TNF protein] (PMID 30144451)
- [sodium arsenate co-treated with Sodium Fluoride] results in decreased expression of TNFRSF11B mRNA (PMID 17190191)

Effects on cell and tissue processes:
- [imidacloprid co-treated with sodium arsenate] results in increased acid phosphatase activity, in Liver (PMID 30033815)
- sodium arsenate results in increased acid phosphatase activity, in Liver (PMID 30033815)
- sodium arsenate results in decreased acrosomal membrane, in Spermatozoa (PMID 29702248)
- [imidacloprid co-treated with sodium arsenate] results in increased alkaline phosphatase activity, in Liver (PMID 30033815)
- sodium arsenate promotes the reaction [Streptozocin results in increased alkaline phosphatase activity], in Serum (PMID 30144451)
- sodium arsenate results in increased alkaline phosphatase activity, in Serum (PMID 30144451)
- Ellagic Acid inhibits the reaction [sodium arsenate results in increased apoptotic chromosome condensation], in Hippocampus (PMID 29854611)
- [imidacloprid co-treated with sodium arsenate] results in increased apoptotic chromosome condensation, in Liver, Hepatocytes (PMID 30033815)
- sodium arsenate results in increased apoptotic chromosome condensation, in Hippocampus (PMID 29854611)
- 2-chloro-5-nitrobenzanilide inhibits the reaction [[sodium arsenate co-treated with lead acetate co-treated with Cadmium Chloride] results in increased apoptotic process], in Brain, Astrocytes, Cells, Cultured (PMID 28283887)
- PPARG protein affects the reaction [[sodium arsenate co-treated with lead acetate co-treated with Cadmium Chloride] results in increased apoptotic process], in Brain, Astrocytes, Cells, Cultured (PMID 28283887)
- [sodium arsenate co-treated with lead acetate co-treated with Cadmium Chloride] results in increased apoptotic process, in Brain, Astrocytes, Cells, Cultured (PMID 28283887)
- [sodium arsenate co-treated with lead acetate co-treated with Cadmium Chloride] results in increased apoptotic process, in Brain, Astrocytes (PMID 28283887)
- sodium arsenate results in increased apoptotic process, in Hippocampus (PMID 29710533)
- [sodium arsenate results in increased abundance of Arsenic] inhibits the reaction [Sodium Fluoride results in decreased ATP-dependent activity], in Liver (PMID 36947368)
- [sodium arsenate results in increased abundance of Arsenic] which results in decreased ATP-dependent activity, in Liver (PMID 36947368)
- [Sodium Fluoride co-treated with [sodium arsenate results in increased abundance of Arsenic]] results in decreased ATP-dependent activity, in Liver (PMID 36947368)
- Sodium Fluoride inhibits the reaction [[sodium arsenate results in increased abundance of Arsenic] which results in decreased ATP-dependent activity], in Liver (PMID 36947368)
- Ellagic Acid inhibits the reaction [sodium arsenate affects axon extension], in Hippocampus (PMID 29854611)
- sodium arsenate affects axon extension, in Hippocampus (PMID 29854611)
- sodium arsenate affects calcium ion homeostasis, in Liver (PMID 28879625)
- sodium arsenate results in decreased cell redox homeostasis, in Kidney Cortex (PMID 24562057)
- sodium arsenate results in decreased cell redox homeostasis, in Kidney Medulla (PMID 24562057)
- [sodium arsenate results in decreased cell redox homeostasis] which results in decreased abundance of Sulfhydryl Compounds, in Kidney Cortex (PMID 24562057)
- [sodium arsenate results in decreased cell redox homeostasis] which results in decreased abundance of Sulfhydryl Compounds, in Kidney Medulla (PMID 24562057)
- Ellagic Acid inhibits the reaction [sodium arsenate results in increased cellular response to DNA damage stimulus], in Hippocampus, Neurons (PMID 29854611)
- sodium arsenate results in increased cellular response to DNA damage stimulus, in Hippocampus, Neurons (PMID 29854611)
- sodium arsenate results in decreased cholesterol biosynthetic process, in Liver (PMID 26044777)
- sodium arsenate results in decreased cholesterol biosynthetic process, in Brain (PMID 26044777)
- sodium arsenate results in decreased cholesterol biosynthetic process, in Kidney (PMID 26044777)
- sodium arsenate results in decreased cholesterol homeostasis, in Serum (PMID 24562057)
- [sodium arsenate results in decreased cholesterol homeostasis] which results in increased abundance of Cholesterol, in Serum (PMID 24562057)
- sodium arsenate affects copper ion homeostasis, in Liver (PMID 28879625)
- imidacloprid promotes the reaction [sodium arsenate affects creatinine metabolic process], in Plasma (PMID 30456172)
- sodium arsenate affects creatinine metabolic process, in Plasma (PMID 30456172)
- sodium arsenate promotes the reaction [imidacloprid affects creatinine metabolic process], in Plasma (PMID 30456172)
- sodium arsenate results in decreased creatinine metabolic process, in Serum (PMID 24562057)
- [sodium arsenate results in decreased creatinine metabolic process] which results in increased abundance of Creatinine, in Serum (PMID 24562057)
- [sodium arsenate results in increased abundance of Arsenic] inhibits the reaction [[Sodium Fluoride results in increased DNA modification] which results in increased abundance of 8-Hydroxy-2'-Deoxyguanosine], in Liver (PMID 36947368)
- [sodium arsenate results in increased abundance of Arsenic] which results in increased DNA modification, in Liver (PMID 36947368)
- [[sodium arsenate results in increased abundance of Arsenic] which results in increased DNA modification] which results in increased abundance of 8-Hydroxy-2'-Deoxyguanosine, in Liver (PMID 36947368)
- [Sodium Fluoride co-treated with [sodium arsenate results in increased abundance of Arsenic]] results in increased DNA modification, in Liver (PMID 36947368)
- [[Sodium Fluoride co-treated with [sodium arsenate results in increased abundance of Arsenic]] results in increased DNA modification] which results in increased abundance of 8-Hydroxy-2'-Deoxyguanosine, in Liver (PMID 36947368)
- Sodium Fluoride inhibits the reaction [[[sodium arsenate results in increased abundance of Arsenic] which results in increased DNA modification] which results in increased abundance of 8-Hydroxy-2'-Deoxyguanosine], in Liver (PMID 36947368)
- sodium arsenate results in decreased glucose homeostasis, in Serum (PMID 24562057)
- [sodium arsenate results in decreased glucose homeostasis] which results in increased abundance of Blood Glucose, in Serum (PMID 24562057)
- sodium arsenate affects glutathione metabolic process, in Liver (PMID 24095718)
- imidacloprid promotes the reaction [sodium arsenate results in decreased glutathione peroxidase activity], in Kidney (PMID 30456172)
- imidacloprid promotes the reaction [sodium arsenate results in decreased glutathione peroxidase activity], in Liver (PMID 30033815)
- sodium arsenate promotes the reaction [imidacloprid results in decreased glutathione peroxidase activity], in Kidney (PMID 30456172)
- sodium arsenate promotes the reaction [imidacloprid results in decreased glutathione peroxidase activity], in Liver (PMID 30033815)
- sodium arsenate results in decreased glutathione peroxidase activity, in Kidney (PMID 30456172)
- sodium arsenate results in decreased glutathione peroxidase activity, in Liver (PMID 30033815)
- imidacloprid promotes the reaction [sodium arsenate results in decreased glutathione transferase activity], in Kidney (PMID 30456172)
- imidacloprid promotes the reaction [sodium arsenate results in decreased glutathione transferase activity], in Liver (PMID 30033815)
- sodium arsenate promotes the reaction [imidacloprid results in decreased glutathione transferase activity], in Kidney (PMID 30456172)
- sodium arsenate promotes the reaction [imidacloprid results in decreased glutathione transferase activity], in Liver (PMID 30033815)
- sodium arsenate results in decreased glutathione transferase activity, in Kidney (PMID 30456172)
- sodium arsenate results in decreased glutathione transferase activity, in Liver (PMID 30033815, 30144451)
- [Streptozocin co-treated with sodium arsenate] results in decreased glutathione transferase activity, in Liver (PMID 30144451)
- sodium arsenate promotes the reaction [[Streptozocin affects glycogen metabolic process] which results in increased abundance of Glycogen], in Kidney Cortex, Kidney Tubules, Distal (PMID 30847815)
- [imidacloprid co-treated with sodium arsenate] results in increased L-aspartate:2-oxoglutarate aminotransferase activity, in Liver (PMID 30033815)
- sodium arsenate results in increased L-aspartate:2-oxoglutarate aminotransferase activity, in Liver (PMID 30033815)
- imidacloprid promotes the reaction [sodium arsenate results in increased leukocyte migration involved in inflammatory response], in Liver (PMID 30033815)
- sodium arsenate results in increased leukocyte migration involved in inflammatory response, in Liver (PMID 30033815)
- [imidacloprid co-treated with sodium arsenate] results in increased lipid catabolic process, in Liver (PMID 30033815)
- imidacloprid promotes the reaction [sodium arsenate results in increased lipid catabolic process], in Kidney (PMID 30456172)
- sodium arsenate promotes the reaction [imidacloprid results in increased lipid catabolic process], in Kidney (PMID 30456172)
- sodium arsenate promotes the reaction [Streptozocin results in increased lipid catabolic process], in Liver (PMID 30144451)
- sodium arsenate results in increased lipid catabolic process, in Kidney (PMID 30456172)
- sodium arsenate results in increased lipid catabolic process, in Liver (PMID 30033815, 30144451)
- sodium arsenate results in increased lipid droplet formation, in Liver (PMID 35227329)
- [sodium arsenate results in increased abundance of Arsenic] which results in increased lipid oxidation, in Liver (PMID 36947368)
- [[sodium arsenate results in increased abundance of Arsenic] which results in increased lipid oxidation] which results in increased abundance of Malondialdehyde, in Liver (PMID 36947368)
- sodium arsenate results in increased lipid oxidation, in Kidney Cortex (PMID 24562057)
- sodium arsenate results in increased lipid oxidation, in Kidney Medulla (PMID 24562057)
- [sodium arsenate results in increased lipid oxidation] which results in increased abundance of Malondialdehyde, in Kidney Cortex (PMID 24562057)
- [sodium arsenate results in increased lipid oxidation] which results in increased abundance of Malondialdehyde, in Kidney Medulla (PMID 24562057)
- [Sodium Fluoride co-treated with [sodium arsenate results in increased abundance of Arsenic]] results in increased lipid oxidation, in Liver (PMID 36947368)
- [[Sodium Fluoride co-treated with [sodium arsenate results in increased abundance of Arsenic]] results in increased lipid oxidation] which results in increased abundance of Malondialdehyde, in Liver (PMID 36947368)
- Sodium Fluoride inhibits the reaction [[[sodium arsenate results in increased abundance of Arsenic] which results in increased lipid oxidation] which results in increased abundance of Malondialdehyde], in Liver (PMID 36947368)
- sodium arsenate affects magnesium ion homeostasis, in Liver (PMID 28879625)
- sodium arsenate results in decreased male mating behavior (PMID 29702248)
- sodium arsenate affects manganese ion homeostasis, in Liver (PMID 28879625)
- sodium arsenate results in increased membrane lipid catabolic process, in Brain (PMID 20633106)
- sodium arsenate affects mitochondrial permeability transition pore complex, in Hippocampus (PMID 29710533)
- thymoquinone inhibits the reaction [sodium arsenate affects mitochondrial permeability transition pore complex], in Hippocampus (PMID 29710533)
- sodium arsenate affects mitochondrion organization, in Liver, Mitochondria (PMID 35227329)
- imidacloprid promotes the reaction [sodium arsenate results in increased necrotic cell death], in Liver, Hepatocytes (PMID 30033815)
- sodium arsenate results in increased necrotic cell death, in Liver, Hepatocytes (PMID 30033815)
- sodium arsenate affects negative regulation of catalase activity, in Liver (PMID 24095718)
- sodium arsenate affects negative regulation of catalase activity, in Kidney (PMID 24095718)
- sodium arsenate affects negative regulation of glutathione peroxidase activity, in Liver (PMID 24095718)
- [sodium arsenate results in increased abundance of Arsenic] inhibits the reaction [Sodium Fluoride results in increased oxidative phosphorylation], in Liver (PMID 36947368)
- [sodium arsenate results in increased abundance of Arsenic] which results in decreased oxidative phosphorylation, in Liver (PMID 36947368)
- Sodium Fluoride inhibits the reaction [[sodium arsenate results in increased abundance of Arsenic] which results in decreased oxidative phosphorylation], in Liver (PMID 36947368)
- sodium arsenate results in decreased phosphate ion homeostasis, in Serum (PMID 24562057)
- [sodium arsenate results in decreased phosphate ion homeostasis] which results in decreased abundance of Phosphates, in Serum (PMID 24562057)
- sodium arsenate results in decreased phospholipid homeostasis, in Serum (PMID 24562057)
- [sodium arsenate results in decreased phospholipid homeostasis] which results in increased abundance of Phospholipids, in Serum (PMID 24562057)
- sodium arsenate results in decreased positive regulation of glutathione peroxidase activity, in Kidney Cortex (PMID 24562057)
- sodium arsenate results in increased positive regulation of glutathione peroxidase activity, in Kidney Medulla (PMID 24562057)
- sodium arsenate results in decreased positive regulation of superoxide dismutase activity, in Kidney Cortex (PMID 24562057)
- sodium arsenate results in increased positive regulation of superoxide dismutase activity, in Kidney Medulla (PMID 24562057)
- imidacloprid promotes the reaction [sodium arsenate results in increased protein oxidation], in Kidney (PMID 30456172)
- sodium arsenate promotes the reaction [imidacloprid results in increased protein oxidation], in Kidney (PMID 30456172)
- sodium arsenate results in increased protein oxidation, in Kidney (PMID 30456172)
- [Streptozocin co-treated with sodium arsenate] results in increased protein oxidation, in Liver (PMID 30144451)
- sodium arsenate affects pyruvate kinase activity, in Liver (PMID 35227329)
- Ellagic Acid inhibits the reaction [sodium arsenate results in increased reactive oxygen species biosynthetic process], in Hippocampus (PMID 29854611)
- sodium arsenate results in increased reactive oxygen species biosynthetic process, in Hippocampus (PMID 29710533, 29854611)
- thymoquinone inhibits the reaction [sodium arsenate results in increased reactive oxygen species biosynthetic process], in Hippocampus (PMID 29710533)
- Ellagic Acid inhibits the reaction [sodium arsenate affects regulation of mitochondrial membrane potential], in Hippocampus (PMID 29854611)
- sodium arsenate affects regulation of mitochondrial membrane potential, in Hippocampus (PMID 29710533, 29854611)
- thymoquinone inhibits the reaction [sodium arsenate affects regulation of mitochondrial membrane potential], in Hippocampus (PMID 29710533)
- [sodium arsenate results in increased abundance of Arsenic] which results in increased release of cytochrome c from mitochondria, in Liver, Mitochondria (PMID 36947368)
- [Sodium Fluoride co-treated with [sodium arsenate results in increased abundance of Arsenic]] results in increased release of cytochrome c from mitochondria, in Liver, Mitochondria (PMID 36947368)
- Sodium Fluoride inhibits the reaction [[sodium arsenate results in increased abundance of Arsenic] which results in increased release of cytochrome c from mitochondria], in Liver, Mitochondria (PMID 36947368)
- sodium arsenate affects response to oxidative stress, in Liver (PMID 24095718)
- sodium arsenate affects response to oxidative stress, in Brain (PMID 20633106)
- sodium arsenate affects S-adenosylmethionine metabolic process, in Liver (PMID 35227329)
- [sodium arsenate affects S-adenosylmethionine metabolic process] which results in increased abundance of S-Adenosylmethionine, in Liver (PMID 35227329)
- sodium arsenate results in decreased spermatid development, in Testis (PMID 29702248)
- sodium arsenate results in decreased sperm plasma membrane, in Spermatozoa (PMID 29702248)
- [sodium arsenate results in increased abundance of Arsenic] which results in decreased succinate dehydrogenase activity, in Liver (PMID 36947368)
- [Sodium Fluoride co-treated with [sodium arsenate results in increased abundance of Arsenic]] results in decreased succinate dehydrogenase activity, in Liver (PMID 36947368)
- Sodium Fluoride inhibits the reaction [[sodium arsenate results in increased abundance of Arsenic] which results in decreased succinate dehydrogenase activity], in Liver (PMID 36947368)
- imidacloprid promotes the reaction [sodium arsenate results in decreased superoxide dismutase activity], in Kidney (PMID 30456172)
- imidacloprid promotes the reaction [sodium arsenate results in decreased superoxide dismutase activity], in Liver (PMID 30033815)
- sodium arsenate promotes the reaction [imidacloprid results in decreased superoxide dismutase activity], in Kidney (PMID 30456172)
- sodium arsenate promotes the reaction [imidacloprid results in decreased superoxide dismutase activity], in Liver (PMID 30033815)
- sodium arsenate results in decreased superoxide dismutase activity, in Kidney (PMID 30456172)
- sodium arsenate results in decreased superoxide dismutase activity, in Liver (PMID 30033815, 30144451)
- sodium arsenate results in decreased triglyceride biosynthetic process, in Brain (PMID 26044777)
- sodium arsenate results in increased triglyceride biosynthetic process, in Kidney (PMID 26044777)
- sodium arsenate results in decreased urate metabolic process, in Serum (PMID 24562057)
- [sodium arsenate results in decreased urate metabolic process] which results in increased abundance of Urea, in Serum (PMID 24562057)
- sodium arsenate results in increased vacuole organization, in Seminiferous Tubules, Epithelium (PMID 29702248)
